# Shakuyakukanzoto extract (JP18)
KEGG drug D06979
Also called: Shakuyakukanzoto

Properties:
* Component: Glycyrrhiza, Peony root

Efficacy:
* Analgesic, Anticonvulsant, Hiccup stopper

Classification:
* Therapeutic category of drugs in Japan > 5  Crude drugs and Chinese medicine formulations > 52  Traditional Chinese medicines > 520  Traditional Chinese medicines > 5200  Traditional Chinese medicines
* Classification of Japanese OTC drugs > Kampo preparations > 78 Kampo formulas (210 formulas)
* Risk category of Japanese OTC drugs > Second-class OTC drugs > TCM formulas > Shakuyakukanzoto
* Traditional Chinese Medicine in Japan > Formulas > Other formulas > Formulas for relieving strains and pains
* Drugs listed in the Japanese Pharmacopoeia > Crude drugs

Comment:
* Therapeutic category: 5200
* Product: D06979<JP>

Cross-references:
* PubChem: 51091321
